4-aminobenzonitrile
Homo sapiens, Comparative Toxicogenomics Database, MeSH C045271

Interactions in context:
- [MPO protein co-treated with Hydrogen Peroxide co-treated with 5,5-dimethyl-1-pyrroline-1-oxide] results in increased metabolism of 4-aminobenzonitrile (PMID 20199096)
- [[MPO protein co-treated with Hydrogen Peroxide co-treated with 5,5-dimethyl-1-pyrroline-1-oxide] results in increased metabolism of 4-aminobenzonitrile] which results in increased expression of MPO protein modified form (PMID 20199096)
